Regulog: RhaR - Frankineae/Propionibacterineae/Pseudonocardiaceae
Species: Frankineae/Propionibacterineae/Pseudonocardiaceae
Database: RegPrecise 3
Biological process: Rhamnose utilization
Effector: Rhamnose
Regulator family: LacI
Regulator type: Transcription factor
Regulation mode: repressor
Genomes: Saccharopolyspora erythraea NRRL 2338 (6 genes); Actinosynnema mirum DSM 43827 (14 genes)
Most common sites: GTCGTGAATCGTTTTACATC, TGCCTGTAACGTTTCATCCA, GCTATAAATCGTTTCACAGG, CCTGTGAAACGATTTATAGC, CCTGTGAACCGATTCAACGC, GGCTTGAACCGATTCAACCA

Regulated gene orthologs, most conserved first:
- rhaR (Transcriptional regulator of rhamnose utilization, LacI family): 2 of 2 genomes (SACE_5204, Amir_0975)
- rhaI (Predicted L-rhamnose isomerase RhaI (EC 5.3.1.14)): 2 of 2 genomes (SACE_4105, Amir_3045)
- rhaEW (Predicted rhamnulose-1-phosphate aldolase (EC 4.1.2.19) / Predicted lactaldehyde dehydrogenase (EC 1.2.1.22)): 2 of 2 genomes (SACE_4104, Amir_3046)
- rhaB (Rhamnulokinase (EC 2.7.1.5)): 2 of 2 genomes (SACE_4103, Amir_3047)
- rhaY (Predicted L-rhamnose permease RhaY): 1 of 2 genomes (SACE_5203)
- rhiL (Putatuve rhamnogalacturonides ABC transporter, substrate-binding protein): 1 of 2 genomes (Amir_0970)
- rhiF (Putatuve rhamnogalacturonides ABC transporter, permease component 1): 1 of 2 genomes (Amir_0971)
- rhiG (Putatuve rhamnogalacturonides ABC transporter, permease component 2): 1 of 2 genomes (Amir_0972)
- rhaM (L-rhamnose mutarotase): 1 of 2 genomes (Amir_0974)
- rhaG (L-rhamnose ABC transporter, duplicated ATP-binding component): 1 of 2 genomes (Amir_3041)
- rhaH (L-rhamnose ABC transporter, permease component 2): 1 of 2 genomes (Amir_3042)
- rhaJ (L-rhamnose ABC transporter, permease component 1): 1 of 2 genomes (Amir_3043)
- rhaF (L-rhamnose ABC transporter, duplicated periplasmic rhamnose-binding protein): 1 of 2 genomes (Amir_3044)
